Enzyme: chorismate mutase
EC 5.4.99.5
Class: Isomerases > Intramolecular transferases > Transferring other groups
Systematic name: chorismate pyruvatemutase
Also called: hydroxyphenylpyruvate synthase

Reaction
* chorismate = prephenate

Reactions in KEGG
* Chorismate <=> Prephenate (R01715)

Substrates
* chorismate

Products
* prephenate

Pathways
* Phenylalanine, tyrosine and tryptophan biosynthesis (map00400)
* Metabolic pathways (map01100)
* Biosynthesis of secondary metabolites (map01110)

Orthologs
* 3-deoxy-7-phosphoheptulonate synthase / chorismate mutase (aroG, aroA, K13853)
* chorismate mutase (pheB, K06209)
* chorismate mutase (K01850): budding yeast ARO7; Arabidopsis CM3, CM1, CM2
* chorismate mutase / prephenate dehydrogenase (tyrA, K14187): E. coli tyrA
* chorismate mutase (tyrA1, K04092)
* chorismate mutase / prephenate dehydratase (pheA, K14170): E. coli pheA
* chorismate mutase (AROA1, aroA, K04516)
* chorismate mutase (pheA1, K04093)
* chorismate mutase (aroH, K06208)

History
* EC 5.4.99.5 created 1972

References
* COTTON RG and GIBSON F. THE BIOSYNTHESIS OF PHENYLALANINE AND TYROSINE; ENZYMES CONVERTING CHORISMIC ACID INTO PREPHENIC ACID AND THEIR RELATIONSHIPS TO PREPHENATE DEHYDRATASE AND PREPHENATE DEHYDROGENASE. Biochim Biophys Acta 100:76-88 (1965) PMID:14323651
* Lorence JH and Nester EW. Multiple molecular forms of chorismate mutase in Bacillus subtillis. Biochemistry 6:1541-53 (1967) PMID:4962500
* Sprossler B and Lingens F. [Chorismate mutase from Claviceps. I. Properties of chorismate mutase from different strains of Claviceps] Hoppe Seylers Z Physiol Chem 351:448-58 (1970) PMID:5443801
* Woodin TS and Nishioka L. Evidence for three isozymes of chorismate mutase in alfalfa. Biochim Biophys Acta 309:211-23 (1973) PMID:4708674
